MNXR133503: arylsulfatase (type I)

Reaction: 2-hydroxy-5-nitrophenyl hydrogen sulfate (MNXM164135) + H2O (WATER) = 4-nitrocatechol (MNXM1982) + 3 H(+) (MNXM1) + sulfate (MNXM58)
Mass and charge balanced.
Compounds:
- 2-hydroxy-5-nitrophenyl hydrogen sulfate (MNXM164135; chebi:41733), C6H5NO7S, charge 0, SMILES O=[N+]([O-])C1=CC=C(O)C(OS(=O)(=O)O)=C1
- H2O (WATER; mnx:WATER), H2O, charge 0, SMILES [H]O[H]
- 4-nitrocatechol (MNXM1982; chebi:57730), C6H4NO4, charge -1, SMILES O=[N+]([O-])C1=CC=C([O-])C(O)=C1
- H(+) (MNXM1; mnx:PROTON), H, charge 1, SMILES [H+]
- sulfate (MNXM58; chebi:16189), O4S, charge -2, SMILES O=S(=O)([O-])[O-]
EC numbers: 3.1.6.1 (arylsulfatase (type I)); 3.1.6.12 (N-acetylgalactosamine-4-sulfatase); 3.1.6.8 (cerebroside-sulfatase)

The same reaction in each source database:
- MetaCyc RXN-20165: 4-nitrocatecholsulfate + H2O => 4-nitrocatechol + sulfate + H+
- SABIO-RK 7825: H2O + 4-Nitrocatechol sulfate = Sulfate + 4-Nitrocatechol
